IMP biosynthesis via de novo pathway in Caenorhabditis elegans

Class: Purine metabolism

Sub-pathway: 5-amino-1-(5-phospho-D-ribosyl)imidazole from N(2)-formyl-N(1)-(5-phospho-D-ribosyl)glycinamide
Step 1 of 2: Probable phosphoribosylformylglycinamidine synthase, gene pfas-1, UniProt Q19311, EC 6.3.5.3
  N(2)-formyl-N(1)-(5-phospho-beta-D-ribosyl)glycinamide + L-glutamine + ATP + H2O = 2-formamido-N(1)-(5-O-phospho-beta-D-ribosyl)acetamidine + L-glutamate + ADP + phosphate + H(+) [RHEA:17129]
  Location: Cytoplasm

Sub-pathway: 5-amino-1-(5-phospho-D-ribosyl)imidazole-4-carboxylate from 5-amino-1-(5-phospho-D-ribosyl)imidazole (carboxylase route)
Step 1 of 1: Probable multifunctional protein ADE2, gene paic-1, UniProt Q10457, EC 6.3.2.6, 4.1.1.21
  5-amino-1-(5-phospho-D-ribosyl)imidazole-4-carboxylate + L-aspartate + ATP = (2S)-2-[5-amino-1-(5-phospho-beta-D-ribosyl)imidazole-4-carboxamido]succinate + ADP + phosphate + 2 H(+) [RHEA:22628]
  5-amino-1-(5-phospho-D-ribosyl)imidazole-4-carboxylate + H(+) = 5-amino-1-(5-phospho-beta-D-ribosyl)imidazole + CO2 [RHEA:10792]

Sub-pathway: 5-amino-1-(5-phospho-D-ribosyl)imidazole-4-carboxamide from 5-amino-1-(5-phospho-D-ribosyl)imidazole-4-carboxylate
Step 1 of 2: Probable multifunctional protein ADE2, gene paic-1, UniProt Q10457, EC 6.3.2.6, 4.1.1.21
  5-amino-1-(5-phospho-D-ribosyl)imidazole-4-carboxylate + L-aspartate + ATP = (2S)-2-[5-amino-1-(5-phospho-beta-D-ribosyl)imidazole-4-carboxamido]succinate + ADP + phosphate + 2 H(+) [RHEA:22628]
  5-amino-1-(5-phospho-D-ribosyl)imidazole-4-carboxylate + H(+) = 5-amino-1-(5-phospho-beta-D-ribosyl)imidazole + CO2 [RHEA:10792]
Step 2 of 2: Adenylosuccinate lyase, gene adsl-1, UniProt Q21774, EC 4.3.2.2
  N(6)-(1,2-dicarboxyethyl)-AMP = fumarate + AMP [RHEA:16853]
  (2S)-2-[5-amino-1-(5-phospho-beta-D-ribosyl)imidazole-4-carboxamido]succinate = 5-amino-1-(5-phospho-beta-D-ribosyl)imidazole-4-carboxamide + fumarate [RHEA:23920]
  Function: Catalyzes two non-sequential steps in de novo AMP synthesis: converts (S)-2-(5-amino-1-(5-phospho-D-ribosyl)imidazole-4-carboxamido)succinate (SAICAR) to fumarate plus 5-amino-1-(5-phospho-D-ribosyl)imidazole-4-carboxamide, and thereby also contributes to de novo IMP synthesis, and converts succinyladenosine monophosphate (SAMP) to AMP and fumarate.
